Organism: Homo sapiens

Regulation collected from pathway and interaction resources:
DDC+SLC18A1 complex acts on [this gene product] [CellChatDB, CellPhoneDB; PMID 15521361, 33750903, 35679960]
DDC+SLC18A2 complex acts on [this gene product] [CellChatDB, CellPhoneDB; PMID 15521361, 33750903, 35679960]
DDC+SLC6A3 complex acts on [this gene product] [CellChatDB, CellPhoneDB; PMID 15521361, 33750903, 35679960]
PRKACA (cAMP-dependent protein kinase catalytic subunit alpha) inhibits [this gene product] [CA1, Cui2007, Wang; PMID 7609904]
ZIC2 (Zinc finger protein ZIC 2) acts on [this gene product] [SPIKE; PMID 11390978]
Signalling regulators without a cited paper, each acts on [this gene product]: DDC [CellChatDB, CellPhoneDB]
Signalling regulators without a cited paper, each activates [this gene product]: TH [HPMR, Wang]
TFAP2A (Transcription factor AP-2-alpha) induces transcription of [this gene product] [ExTRI, HOCOMOCO, PAZAR, RegNetwork, TRED, DoRothEA confidence C; PMID 21978078, 8226883]
MEIS2 (Homeobox protein Meis2) induces transcription of [this gene product] [GOA, PAZAR, TFactS; PMID 10764806]
POU3F4 (POU domain, class 3, transcription factor 4) induces transcription of [this gene product] [ExTRI, TFactS; PMID 8876240]
SP1 (Transcription factor Sp1) induces transcription of [this gene product] [ExTRI, NTNU.Curated, RegNetwork, TRED, DoRothEA confidence D; PMID 10984499]
SP3 (Transcription factor Sp3) induces transcription of [this gene product] [ExTRI, NTNU.Curated; PMID 10984499]
TFAP2B (Transcription factor AP-2-beta) induces transcription of [this gene product] [RegNetwork, TRED, TRRUST, DoRothEA confidence A; PMID 10640692]
TGIF1 (Homeobox protein TGIF1) regulates transcription of [this gene product] [PAZAR; PMID 10764806]
ZIC2 (Zinc finger protein ZIC 2) represses transcription of [this gene product] [DoRothEA-A, ExTRI, NTNU.Curated, PAZAR, TFe, DoRothEA confidence A; PMID 10984499]
hsa-miR-15a-5p targets the mRNA of [this gene product] [miRTarBase; PMID 31858826]
hsa-miR-382-5p targets the mRNA of [this gene product] [miRTarBase; PMID 23873704]
hsa-miR-504-5p targets the mRNA of [this gene product] [miRTarBase; PMID 19135651]
681 acts on [this gene product] [Guide2Pharma; PMID 1826762, 7525564]
5202 acts on [this gene product] [Guide2Pharma; PMID 1826762]
951 acts on [this gene product] [Guide2Pharma; PMID 1826762]
Small molecules without a cited paper, each acts on [this gene product]: 10113978, 2179, 42890, 44480399, 9911830 [CancerDrugsDB]
Binding partners, no direction known: ADORA1 [HPRD, SPIKE; PMID 10890919, 16713569]; CALY [HINT, HPRD, KEGG, MPPI; PMID 10698743, 11583808]; DNAJC14 [HINT, HPRD, Lit-BM-17; PMID 11331877, 14993367]; EPB41L2 [HPRD, SPIKE; PMID 12181426, 16713569]

Intercellular roles and location: cell surface, extracellular, intracellular, plasma membrane, plasma membrane transmembrane, receptor, transmembrane
SIGNOR pathways: Dopaminergic Synapse
NetPath pathways: Ghrelin

Target: DRD1
Identifier: P21728
Protein name: Dopamine receptor D1